Glycerophospholipid metabolism in Streptomyces griseus subsp. griseus (strain JCM 4626 / CBS 651.72 / NBRC 13350 / KCC S-0626 / ISP 5235)

Class: Membrane lipid metabolism

Member: Glycerol-3-phosphate dehydrogenase [NAD(P)+], gene gpsA (SGR_1922), UniProt B1VYZ6, EC 1.1.1.94
  dihydroxyacetone phosphate + NADH + H(+) => sn-glycerol 3-phosphate + NAD(+) [RHEA:11092]
  dihydroxyacetone phosphate + NADPH + H(+) => sn-glycerol 3-phosphate + NADP(+) [RHEA:11096]
  Location: Cytoplasm
  Function: Catalyzes the reduction of the glycolytic intermediate dihydroxyacetone phosphate (DHAP) to sn-glycerol 3-phosphate (G3P), the key precursor for phospholipid synthesis.
  Evidence for the pathway: by sequence model
